probable glucose-sensitive porin (PA2291); also called oprB2; opbA

Organism: Pseudomonas aeruginosa PAO1
Location: Outer Membrane
General function: transport
Specific function: transporter activity

Gene Ontology:
Component: integral component of membrane
Function: transporter activity
Process: transport